Dinoprostone (part 3 of 4)
Homo sapiens, Comparative Toxicogenomics Database, MeSH D015232

- [N-(2-cyclohexyloxy-4-nitrophenyl)methanesulfonamide results in decreased activity of PTGS2 protein] which results in decreased abundance of Dinoprostone (PMID 12417326)
- [nickel sulfate co-treated with Dinoprostone] results in increased expression of PTGS2 protein (PMID 18832182)
- nimesulide inhibits the reaction [PTGS2 protein affects the chemical synthesis of and affects the abundance of Dinoprostone] (PMID 18297109)
- [nimesulide results in decreased activity of PTGS2 protein] which results in decreased abundance of Dinoprostone (PMID 12417326)
- [Nitroprusside results in increased expression of PTGS2 protein] which results in increased chemical synthesis of Dinoprostone (PMID 17067557, 18507870)
- oleuropein inhibits the reaction [[Tetradecanoylphorbol Acetate results in increased expression of PTGS2 protein] which results in increased chemical synthesis of Dinoprostone] (PMID 22595400)
- [o,p'-DDT results in increased expression of PTGS2 protein] which results in increased abundance of Dinoprostone (PMID 20678559)
- [Particulate Matter results in increased expression of PTGS2 protein] which results in increased secretion of Dinoprostone (PMID 18187276)
- [PTGS2 co-treated with Dinoprostone] results in increased expression of VEGFA (PMID 12821125)
- PTGS2 protein affects the chemical synthesis of and affects the abundance of Dinoprostone (PMID 18297109)
- PTGS2 protein results in increased chemical synthesis of Dinoprostone (PMID 16894348)
- [PTGS2 protein results in increased chemical synthesis of Dinoprostone] which results in decreased susceptibility to Fenretinide (PMID 16127422)
- [PTGS2 protein results in increased chemical synthesis of Dinoprostone] which results in decreased susceptibility to Tamoxifen (PMID 16127422)
- pyrazolanthrone inhibits the reaction [[Nitroprusside results in increased expression of PTGS2 protein] which results in increased chemical synthesis of Dinoprostone] (PMID 18507870)
- Quercetin inhibits the reaction [[Tetradecanoylphorbol Acetate results in increased expression of PTGS2 protein] which results in decreased chemical synthesis of Dinoprostone] (PMID 22595400)
- Resveratrol inhibits the reaction [[Hydrogen Peroxide results in increased activity of PTGS2 protein] which results in increased chemical synthesis of Dinoprostone] (PMID 10491155)
- Resveratrol inhibits the reaction [[Lipopolysaccharides results in increased expression of PTGS2 mRNA] which results in increased chemical synthesis of Dinoprostone] (PMID 20844277)
- Resveratrol inhibits the reaction [[Lipopolysaccharides results in increased expression of PTGS2 protein] which results in increased chemical synthesis of and results in increased secretion of Dinoprostone] (PMID 22771391)
- Resveratrol inhibits the reaction [[Tetradecanoylphorbol Acetate results in increased expression of PTGS2 protein] which results in increased chemical synthesis of Dinoprostone] (PMID 22595400)
- [rofecoxib results in decreased activity of PTGS2 protein] which results in decreased abundance of Dinoprostone (PMID 12417326)
- RTKI cpd inhibits the reaction [[lead nitrate results in increased expression of PTGS2 mRNA] which results in increased secretion of Dinoprostone] (PMID 20850495)
- SB 203580 inhibits the reaction [[methanandamide results in increased expression of PTGS2 mRNA] which results in increased chemical synthesis of Dinoprostone] (PMID 11527419)
- [SC 791 results in decreased activity of PTGS2 protein] inhibits the reaction [cholesterol-3-beta,5-alpha, 6-beta-triol results in increased abundance of Dinoprostone] (PMID 19616084)
- scalaradial inhibits the reaction [[Lipopolysaccharides results in increased expression of and results in increased activity of PTGS2 protein] which results in increased chemical synthesis of Dinoprostone] (PMID 7575673)
- SIRT1 protein promotes the reaction [Resveratrol inhibits the reaction [[Lipopolysaccharides results in increased expression of PTGS2 mRNA] which results in increased chemical synthesis of Dinoprostone]] (PMID 20844277)
- [Tetradecanoylphorbol Acetate results in increased activity of PTGS2 protein] which results in increased chemical synthesis of Dinoprostone (PMID 9705326)
- [Tetradecanoylphorbol Acetate results in increased expression of PTGS2 protein] which results in increased chemical synthesis of Dinoprostone (PMID 17767925, 8621535)
- [TGFB1 results in increased expression of PTGS2] which results in increased abundance of Dinoprostone (PMID 16489006)
- [TLR2 results in increased expression of PTGS2] which results in increased chemical synthesis of Dinoprostone (PMID 20040740)
- [Tobacco Smoke Pollution results in increased expression of PTGS2 protein] which results in increased abundance of Dinoprostone (PMID 36049621)
- trichostatin A inhibits the reaction [[Lipopolysaccharides results in increased expression of PTGS2 protein] which results in increased chemical synthesis of Dinoprostone] (PMID 21911040)
- [Vehicle Emissions results in increased expression of PTGS2 protein] which results in increased secretion of Dinoprostone (PMID 18187276)
- 1-(4-fluorobenzoyl)-3-(((6-methoxy-2-naphthyl)oxy)methyl)azetidine-3-carboxylic acid inhibits the reaction [Dinoprostone results in decreased expression of SIRT1 protein] (PMID 30409902)
- 4-(4-cyano-2-(2-(4-fluoronaphthalen-1-yl)propionylamino)phenyl)butyric acid inhibits the reaction [Dinoprostone results in decreased expression of SIRT1 protein] (PMID 30409902)
- N-(2-(4-bromocinnamylamino)ethyl)-5-isoquinolinesulfonamide inhibits the reaction [Dinoprostone results in decreased expression of SIRT1 protein] (PMID 30409902)
- SIRT1 mutant form inhibits the reaction [Resveratrol inhibits the reaction [TNF protein results in increased abundance of Dinoprostone]] (PMID 23257246)
- SLC22A7 protein results in increased transport of Dinoprostone (PMID 15901346)
- SLC22A8 protein affects the transport of Dinoprostone (PMID 11306713)
- Diclofenac inhibits the reaction [SLCO2A1 protein results in increased transport of Dinoprostone] (PMID 19843975)
- Indomethacin promotes the reaction [SLCO2A1 protein results in increased transport of Dinoprostone] (PMID 19843975)
- Ketoprofen promotes the reaction [SLCO2A1 protein results in increased transport of Dinoprostone] (PMID 19843975)
- lumiracoxib inhibits the reaction [SLCO2A1 protein results in increased transport of Dinoprostone] (PMID 19843975)
- Naproxen promotes the reaction [SLCO2A1 protein results in increased transport of Dinoprostone] (PMID 19843975)
- SLCO2A1 protein results in increased transport of Dinoprostone (PMID 19843975)
- SOD2 protein inhibits the reaction [Glucose results in increased chemical synthesis of Dinoprostone] (PMID 14514642)
- Dinoprostone inhibits the reaction [Celecoxib inhibits the reaction [Arsenic Trioxide results in increased expression of SOX2 protein]] (PMID 29396848)
- Dinoprostone inhibits the reaction [WT1 protein binds to STAR promoter] (PMID 19001523)
- 1-carboxyheptylimidazole promotes the reaction [TNF protein results in increased secretion of Dinoprostone] (PMID 16784723)
- 2-(4-morpholinyl)-8-phenyl-4H-1-benzopyran-4-one promotes the reaction [rhodojaponin II inhibits the reaction [TNF protein results in increased secretion of Dinoprostone]] (PMID 32613688)
- Butylated Hydroxyanisole inhibits the reaction [TNF protein results in increased abundance of Dinoprostone] (PMID 1515551)
- cyanidin-3-O-beta-glucopyranoside inhibits the reaction [TNF protein results in increased abundance of Dinoprostone] (PMID 27793764)
- Dinoprostone inhibits the reaction [3,4-dihydroxyphenylethanol promotes the reaction [Lipopolysaccharides results in increased expression of TNF mRNA]] (PMID 25866079)
- Dinoprostone inhibits the reaction [3,4-dihydroxyphenylethanol promotes the reaction [Lipopolysaccharides results in increased secretion of TNF protein]] (PMID 25866079)
- Dinoprostone inhibits the reaction [Indomethacin inhibits the reaction [Roflumilast inhibits the reaction [Lipopolysaccharides results in increased secretion of TNF protein]]] (PMID 21913898)
- Dinoprostone inhibits the reaction [Lipopolysaccharides results in increased expression of TNF] (PMID 9298541)
- Dinoprostone inhibits the reaction [Lipopolysaccharides results in increased secretion of TNF protein] (PMID 15379866, 20388727, 21913898)
- Dinoprostone promotes the reaction [Roflumilast inhibits the reaction [Lipopolysaccharides results in increased secretion of TNF protein]] (PMID 21913898)
- Dinoprostone promotes the reaction [roflumilast N-oxide inhibits the reaction [Lipopolysaccharides results in increased secretion of TNF protein]] (PMID 21913898)
- ethyl 6-(N-(2-chloro-4-fluorophenyl)sulfamoyl)cyclohex-1-ene-1-carboxylate promotes the reaction [rhodojaponin II inhibits the reaction [TNF protein results in increased secretion of Dinoprostone]] (PMID 32613688)
- Indomethacin inhibits the reaction [TNF protein results in increased abundance of Dinoprostone] (PMID 1993070)
- Ketoconazole promotes the reaction [TNF protein results in increased secretion of Dinoprostone] (PMID 16784723)
- pyrrolidine dithiocarbamic acid promotes the reaction [rhodojaponin II inhibits the reaction [TNF protein results in increased secretion of Dinoprostone]] (PMID 32613688)
- Resveratrol inhibits the reaction [TNF protein results in increased abundance of Dinoprostone] (PMID 23257246)
- rhodojaponin II inhibits the reaction [TNF protein results in increased secretion of Dinoprostone] (PMID 32613688)
- sorbinil inhibits the reaction [TNF protein results in increased secretion of Dinoprostone] (PMID 21334316)
- Terbinafine promotes the reaction [TNF protein results in increased secretion of Dinoprostone] (PMID 16784723)
- TNF protein results in increased abundance of Dinoprostone (PMID 1515551, 18054255, 19616084)
- TNF protein results in increased secretion of Dinoprostone (PMID 16784723, 21334316, 32613688)
- TNF results in increased abundance of Dinoprostone (PMID 16492401)
- [Triclosan co-treated with Cetylpyridinium] inhibits the reaction [TNF protein results in increased secretion of Dinoprostone] (PMID 16253096)
- Triclosan inhibits the reaction [TNF protein results in increased metabolism of Dinoprostone] (PMID 15642051)
- Triclosan inhibits the reaction [TNF protein results in increased secretion of Dinoprostone] (PMID 16253096)
- wedelolactone inhibits the reaction [TNF protein results in increased abundance of Dinoprostone] (PMID 27793764)
- TRPC7 results in increased susceptibility to Dinoprostone (PMID 16790996)
- [[Cisplatin co-treated with ciglitazone] results in decreased expression of VEGFA] which results in decreased abundance of Dinoprostone (PMID 21681689)
- [nickel sulfate co-treated with Dinoprostone] results in increased secretion of VEGFA protein (PMID 18832182)

Effects on cell and tissue processes:
- Dinoprostone results in increased activation of adenylate cyclase activity, in Trabecular Meshwork, Subcellular Fractions (PMID 8103041)
- Dinoprostone results in increased activation of adenylate cyclase activity, in Epidermis, Cell Line, Tumor (PMID 12164941)
- [Dinoprostone results in increased activation of adenylate cyclase activity] which results in increased abundance of Cyclic AMP, in Epidermis, Cell Line, Tumor (PMID 12164941)
- Ketoconazole inhibits the reaction [Dinoprostone results in increased activation of adenylate cyclase activity], in Epidermis, Cell Line, Tumor (PMID 12164941)
- Ketoconazole inhibits the reaction [[Dinoprostone results in increased activation of adenylate cyclase activity] which results in increased abundance of Cyclic AMP], in Epidermis, Cell Line, Tumor (PMID 12164941)
- Dinoprostone results in increased activation of protein kinase A activity, in Epidermis, Cell Line, Tumor (PMID 12164941)
- Ketoconazole inhibits the reaction [Dinoprostone results in increased activation of protein kinase A activity], in Epidermis, Cell Line, Tumor (PMID 12164941)
- [Particulate Matter results in increased activation of protein kinase B activity] which results in increased chemical synthesis of Dinoprostone, in Synovial Membrane, Fibroblasts, Cells, Cultured (PMID 28495310)
- Dinoprostone inhibits the reaction [isoliquiritigenin results in increased anoikis], in Breast, Cell Line, Tumor (PMID 25094029)
- Dinoprostone results in increased apoptotic DNA fragmentation, in Thymus Gland, Lymphocytes (PMID 8667251)
- Dinoprostone results in increased apoptotic DNA fragmentation, in Fetal Blood, Lymphocytes (PMID 8667251)
- Dinoprostone results in increased apoptotic DNA fragmentation, in K562 Cells (PMID 16790996)
- TRPC7 mutant form inhibits the reaction [Dinoprostone results in increased apoptotic DNA fragmentation], in K562 Cells (PMID 16790996)
- [4-(3-Butoxy-4-methoxybenzyl)-2-imidazolidinone co-treated with Dinoprostone] results in decreased apoptotic process, in Neutrophils (PMID 9694511)
- BAX affects the reaction [Dinoprostone results in increased apoptotic process], in Brain, Tumor Cells, Cultured (PMID 17369862)
- [Celecoxib results in decreased abundance of Dinoprostone] which results in increased apoptotic process, in Pancreas, Cell Line, Tumor (PMID 15934305)
- [Dinoprostone co-treated with CC 3052] results in decreased apoptotic process, in Neutrophils (PMID 10971513)
- Dinoprostone inhibits the reaction [1-((4-methylsulfonyl)phenyl)-3-trifluoromethyl-5-(4-fluorophenyl)pyrazole results in increased apoptotic process], in Colon, Cell Line, Tumor (PMID 9443418)
- Dinoprostone inhibits the reaction [Celecoxib results in increased apoptotic process], in Breast, Cell Line, Tumor (PMID 17612393)
- Dinoprostone results in decreased apoptotic process, in Neutrophils (PMID 9694511)
- Dinoprostone results in decreased apoptotic process, in Caco-2 Cells (PMID 17640974)
- Dinoprostone results in decreased apoptotic process, in Endometrium, Epithelial Cells (PMID 19407222)
- Dinoprostone results in decreased apoptotic process, in Endometrium, Stromal Cells (PMID 19407222)
- Dinoprostone results in increased apoptotic process, in Neuroglia, Cell Line, Tumor (PMID 15361550)
- Dinoprostone results in increased apoptotic process, in Fetal Blood, Lymphocytes (PMID 8667251)
- Dinoprostone results in increased apoptotic process, in Thymus Gland, Lymphocytes (PMID 8667251)
- Dinoprostone results in increased apoptotic process, in K562 Cells (PMID 16790996)
- Dinoprostone results in increased apoptotic process, in Brain, Tumor Cells, Cultured (PMID 17369862)
- Dinoprostone results in increased apoptotic process, in T-Lymphocytes (PMID 19812686)
- [IL1B results in increased abundance of Dinoprostone] inhibits the reaction [Dactinomycin results in increased apoptotic process], in Chondrocytes, Cells, Cultured (PMID 16492401)
- N-(2-(4-bromocinnamylamino)ethyl)-5-isoquinolinesulfonamide inhibits the reaction [Dinoprostone results in decreased apoptotic process], in Neutrophils (PMID 9694511)
- N-(2-(4-bromocinnamylamino)ethyl)-5-isoquinolinesulfonamide inhibits the reaction [Dinoprostone results in decreased apoptotic process], in Caco-2 Cells (PMID 17640974)
- SB 203580 inhibits the reaction [N-(2-(4-bromocinnamylamino)ethyl)-5-isoquinolinesulfonamide inhibits the reaction [Dinoprostone results in decreased apoptotic process]], in Caco-2 Cells (PMID 17640974)
- theaflavin inhibits the reaction [Dinoprostone results in increased apoptotic process], in T-Lymphocytes (PMID 19812686)
- Dinoprostone results in increased calcium-mediated signaling, in K562 Cells (PMID 16790996)
- Dinoprostone results in increased calcium-mediated signaling, in Bone and Bones, Cells (PMID 8889840)
- Verapamil inhibits the reaction [Dinoprostone results in increased calcium-mediated signaling], in Bone and Bones, Cells (PMID 8889840)
- Dinoprostone binds to and results in increased cAMP biosynthetic process, in HEK293 Cells (PMID 9579725)
- [Dinoprostone results in increased activity of PTGDR protein] which results in increased cAMP biosynthetic process, in HEK293 Cells (PMID 27636113)
- [Dinoprostone results in increased activity of PTGER2 protein] which results in increased cAMP biosynthetic process, in HEK293 Cells (PMID 27636113)
- Dinoprostone results in increased cAMP biosynthetic process, in Neutrophils, Cells, Cultured (PMID 8549643)
- Dinoprostone results in increased cAMP biosynthetic process, in Prostate, Cell Line, Transformed (PMID 20351196)
- Dinoprostone results in increased cAMP biosynthetic process, in MCF-7 Cells (PMID 28571770)
- Dinoprostone results in decreased cell chemotaxis, in Neutrophils (PMID 8680723)
- [Dinoprostone results in decreased cell chemotaxis] which results in increased abundance of Cyclic AMP, in Neutrophils (PMID 8680723)
- Rolipram promotes the reaction [Dinoprostone results in decreased cell chemotaxis], in Neutrophils (PMID 8680723)
- Dinoprostone results in decreased cell cycle, in Mesoderm, Stem Cells (PMID 18395713)
- Dinoprostone results in increased cell death, in Aorta, Myocytes, Smooth Muscle (PMID 10393680)
- Dinoprostone results in increased cell death, in Amnion, Epithelial Cells (PMID 11713899)
- [Staurosporine results in increased cell death] which results in decreased secretion of Dinoprostone, in Brain, Cell Line, Tumor (PMID 17245372)
- Dexamethasone inhibits the reaction [[TNF protein co-treated with IL1B protein co-treated with Dinoprostone] results in increased cell differentiation], in Monocytes (PMID 10614771)
- Dinoprostone inhibits the reaction [Indomethacin inhibits the reaction [[Tretinoin co-treated with Arsenic Trioxide] results in increased cell differentiation]], in Granulocyte Precursor Cells, Cell Line, Tumor (PMID 18354491)
- Dinoprostone inhibits the reaction [Indomethacin results in decreased cell differentiation], in Lung (PMID 2015844)
- Dinoprostone promotes the reaction [[Estradiol co-treated with Medroxyprogesterone Acetate] results in increased cell differentiation], in Endometrium, Stromal Cells (PMID 7506205)
- Dinoprostone results in decreased cell differentiation, in Lymphocytes (PMID 2516862)
- Dinoprostone results in increased cell differentiation, in Lung (PMID 2015844)
- Dinoprostone results in increased cell differentiation, in T-Lymphocytes, Helper-Inducer (PMID 19273625)
- [TNF protein co-treated with IL1B protein co-treated with Dinoprostone] results in increased cell differentiation, in Monocytes (PMID 10614771)
- Dinoprostone results in increased cell migration, in Fetus, Lung, Fibroblasts, Cell Line (PMID 27697457)
- Dinoprostone results in increased cell migration, in HT29 Cells (PMID 31442584)
- Dinoprostone results in increased cell migration, in HCT116 Cells (PMID 31442584)
- [Aspirin results in decreased cell population proliferation] which results in decreased abundance of Dinoprostone, in Esophagus, Cell Line, Tumor (PMID 18564172)
- [Celecoxib co-treated with Dinoprostone] results in decreased cell population proliferation, in Breast, Cell Line, Tumor (PMID 19635192)
- Dinoprostone affects cell population proliferation, in Mesoderm, Stem Cells (PMID 18395713)
- Dinoprostone affects the reaction [4-(N-methyl-N-nitrosamino)-1-(3-pyridyl)-1-butanone results in increased cell population proliferation], in Stomach, Cell Line, Tumor (PMID 18805435)
- Dinoprostone affects the reaction [Nicotine results in increased cell population proliferation], in Stomach, Cell Line, Tumor (PMID 18805435)
- [Dinoprostone co-treated with alpha-Tocopherol] results in decreased cell population proliferation, in Tongue, Cell Line, Tumor (PMID 8301609)
- Dinoprostone inhibits the reaction [1-((4-methylsulfonyl)phenyl)-3-trifluoromethyl-5-(4-fluorophenyl)pyrazole results in decreased cell population proliferation], in Colon, Cell Line, Tumor (PMID 9443418)
- Dinoprostone inhibits the reaction [Celecoxib results in decreased cell population proliferation], in Tongue, Cell Line, Tumor (PMID 12888902)
- Dinoprostone inhibits the reaction [Celecoxib results in decreased cell population proliferation], in Pancreas, Cell Line, Tumor (PMID 15934305)
- Dinoprostone inhibits the reaction [Indomethacin promotes the reaction [TNF protein results in increased cell population proliferation]], in Fibroblasts, Cell Line (PMID 1993070)
- Dinoprostone inhibits the reaction [PRODH results in decreased cell population proliferation], in Colon, Cell Line, Tumor (PMID 18794809)
- Dinoprostone results in decreased cell population proliferation, in Tongue, Cell Line, Tumor (PMID 8301609)
- Dinoprostone results in decreased cell population proliferation, in Skin, Epithelial Cells, Cells, Cultured (PMID 7271315)
- Dinoprostone results in decreased cell population proliferation, in T-Lymphocytes (PMID 2948675, 2989362, 8018594)
- Dinoprostone results in decreased cell population proliferation, in HCT116 Cells (PMID 9443418)
- Dinoprostone results in decreased cell population proliferation, in Aorta, Myocytes, Smooth Muscle (PMID 10393680)
- Dinoprostone results in decreased cell population proliferation, in Bone and Bones, Cell Line, Tumor (PMID 1315190)
- Dinoprostone results in decreased cell population proliferation, in Mesangial Cells, Cells, Cultured (PMID 1963649)
- Dinoprostone results in decreased cell population proliferation, in B-Lymphocytes (PMID 6332851)
- [Dinoprostone results in decreased cell population proliferation] which results in increased expression of MYC, in Bone and Bones, Cell Line, Tumor (PMID 1315190)
- Dinoprostone results in increased cell population proliferation, in Tongue, Cell Line, Tumor (PMID 12888902)
- Dinoprostone results in increased cell population proliferation, in Larynx, Tumor Cells, Cultured (PMID 16144915)
- Dinoprostone results in increased cell population proliferation, in Hepatic Stellate Cells (PMID 19201774)
- Dinoprostone results in increased cell population proliferation, in Colon, Cell Line, Tumor (PMID 9443418)
- Dinoprostone results in increased cell population proliferation, in Bone and Bones, Cells (PMID 8889840)
- IL2 inhibits the reaction [Dinoprostone results in decreased cell population proliferation], in T-Lymphocytes (PMID 8018594)
- IL2 protein inhibits the reaction [Dinoprostone results in decreased cell population proliferation], in T-Lymphocytes (PMID 2989362)
- [LM-1685 promotes the reaction [carboxyamido-triazole results in decreased cell population proliferation]] which results in decreased abundance of Dinoprostone, in Cecum, Cell Line, Tumor (PMID 15867384)
- [nimesulide results in decreased cell population proliferation] which results in decreased abundance of Dinoprostone, in Esophagus, Cell Line, Tumor (PMID 18564172)
- [Polyethylene results in increased cell population proliferation] which results in increased abundance of Dinoprostone, in Osteoblasts (PMID 10225790)
- sangivamycin inhibits the reaction [Dinoprostone results in increased cell population proliferation], in Bone and Bones, Cells (PMID 8889840)
- Staurosporine inhibits the reaction [Dinoprostone results in increased cell population proliferation], in Bone and Bones, Cells (PMID 8889840)
- Verapamil inhibits the reaction [Dinoprostone results in increased cell population proliferation], in Bone and Bones, Cells (PMID 8889840)
- Dinoprostone inhibits the reaction [APP protein modified form results in decreased cellular metabolic process], in Neurons, Cell Line, Tumor (PMID 28721267)
- [Dinoprostone results in decreased cellular response to gamma radiation] which results in increased cellular metabolic process, in HT29 Cells (PMID 31442584)
- [Dinoprostone results in decreased cellular response to gamma radiation] which results in increased cellular metabolic process, in HCT116 Cells (PMID 31442584)
- Dinoprostone results in decreased cellular response to gamma radiation, in HT29 Cells (PMID 31442584)
- Dinoprostone results in decreased cellular response to gamma radiation, in HCT116 Cells (PMID 31442584)
- cordycepin inhibits the reaction [[[Lipopolysaccharides results in increased expression of PTGS2 protein] which results in increased cyclooxygenase pathway] which results in increased abundance of Dinoprostone], in HCT116 Cells (PMID 30269738)
- dorsomorphin inhibits the reaction [[[Lipopolysaccharides results in increased expression of PTGS2 protein] which results in increased cyclooxygenase pathway] which results in increased abundance of Dinoprostone], in HCT116 Cells (PMID 30269738)
- [[Lipopolysaccharides results in increased expression of PTGS2 protein] which results in increased cyclooxygenase pathway] which results in increased abundance of Dinoprostone, in HCT116 Cells (PMID 30269738)
- [[[Medroxyprogesterone Acetate co-treated with Estradiol co-treated with 8-Bromo Cyclic Adenosine Monophosphate] results in increased decidualization] which results in increased prostaglandin secretion] which results in increased secretion of Dinoprostone, in Endometrium, Stromal Cells, Cell Line, Transformed (PMID 26945481)
- [[[Medroxyprogesterone Acetate co-treated with Estradiol co-treated with Cyclic AMP] results in increased decidualization] which results in increased prostaglandin secretion] which results in increased secretion of Dinoprostone, in Decidua, Fibroblasts, Cells, Cultured (PMID 26945481)
- Dinoprostone results in increased estrogen biosynthetic process, in MCF-7 Cells (PMID 28571770)
- 6-isopropoxy-9-oxoxanthene-2-carboxylic acid inhibits the reaction [Dinoprostone results in decreased histamine secretion mediated by immunoglobulin], in Lung, Mast Cells (PMID 16432506)
- butaprost inhibits the reaction [Dinoprostone results in decreased histamine secretion mediated by immunoglobulin], in Lung, Mast Cells (PMID 16432506)
- Dinoprostone affects histamine secretion mediated by immunoglobulin, in Skin (PMID 74166)
- Dinoprostone inhibits the reaction [Dinoprostone results in decreased histamine secretion mediated by immunoglobulin], in Lung, Mast Cells (PMID 16432506)
- Dinoprostone results in decreased histamine secretion mediated by immunoglobulin, in Lung, Mast Cells (PMID 16432506)
- Dinoprostone results in increased histamine secretion mediated by immunoglobulin, in Blood, Mast Cells (PMID 16512814)
- [Copper Sulfate results in increased lipoprotein oxidation] which results in increased chemical synthesis of Dinoprostone, in Blood, Leukocytes, Mononuclear, Cells, Cultured (PMID 20828867)
- Dinoprostone results in decreased lymphocyte activation, in T-Lymphocytes (PMID 2989362)
- [1-Methyl-3-isobutylxanthine results in increased negative regulation of cyclic-nucleotide phosphodiesterase activity] promotes the reaction [Dinoprostone results in increased abundance of Cyclic AMP], in Neutrophils, Cells, Cultured (PMID 8549643)
- cryptotanshinone inhibits the reaction [Dinoprostone results in increased positive regulation of cell migration], in Hepatocytes, Cell Line, Tumor (PMID 30208247)
- Dinoprostone results in increased positive regulation of cell migration, in Hepatocytes, Cell Line, Tumor (PMID 30208247)
- Dinoprostone results in increased positive regulation of cell migration, in HT29 Cells (PMID 31120230)
- Bucladesine inhibits the reaction [Ketoconazole inhibits the reaction [Dinoprostone results in increased positive regulation of CREB transcription factor activity]], in Epidermis, Cell Line, Tumor (PMID 12164941)
- Dinoprostone results in increased positive regulation of CREB transcription factor activity, in Epidermis, Cell Line, Tumor (PMID 12164941)
- Ketoconazole inhibits the reaction [Dinoprostone results in increased positive regulation of CREB transcription factor activity], in Epidermis, Cell Line, Tumor (PMID 12164941)
- [Dinoprostone results in increased activity of PTGDR protein] promotes the reaction [CTNNB1 protein results in increased positive regulation of DNA-binding transcription factor activity], in HEK293 Cells (PMID 27636113)
- [Dinoprostone results in increased activity of PTGER2 protein] promotes the reaction [CTNNB1 protein results in increased positive regulation of DNA-binding transcription factor activity], in HEK293 Cells (PMID 27636113)
- [1-Methyl-3-isobutylxanthine co-treated with Dinoprostone] inhibits the reaction [N-Formylmethionine Leucyl-Phenylalanine results in increased positive regulation of neutrophil degranulation], in Neutrophils, Cells, Cultured (PMID 8549643)
- Dinoprostone deficiency inhibits the reaction [Ketoconazole inhibits the reaction [TNF protein results in increased positive regulation of NF-kappaB transcription factor activity]], in Foreskin, Keratinocytes, Cells, Cultured (PMID 16784723)
- Dinoprostone deficiency inhibits the reaction [Terbinafine inhibits the reaction [TNF protein results in increased positive regulation of NF-kappaB transcription factor activity]], in Foreskin, Keratinocytes, Cells, Cultured (PMID 16784723)
- [Quercetin results in decreased positive regulation of NIK/NF-kappaB signaling] which results in decreased chemical synthesis of Dinoprostone, in Blood, Leukocytes, Mononuclear, Cells, Cultured (PMID 20828867)
- Dinoprostone promotes the reaction [nickel sulfate results in increased positive regulation of p38MAPK cascade], in Lung, Fibroblasts, Cells, Cultured (PMID 23526216)
- Dinoprostone results in increased positive regulation of p38MAPK cascade, in Lung, Fibroblasts, Cells, Cultured (PMID 23526216)
- nickel sulfate promotes the reaction [Dinoprostone results in increased positive regulation of p38MAPK cascade], in Lung, Fibroblasts, Cells, Cultured (PMID 23526216)
